Pathway: GMP biosynthesis
Organism: Prochlorococcus marinus (strain NATL2A)

Class: Purine metabolism

Sub-pathway: GMP from XMP (L-Gln route)
Step 1 of 1: GMP synthase [glutamine-hydrolyzing], gene guaA (PMN2A_1363), UniProt Q46I26, EC 6.3.5.2
  XMP + L-glutamine + ATP + H2O = GMP + L-glutamate + AMP + diphosphate + 2 H(+) [RHEA:11680]
  Evidence for the pathway: by sequence model
